Curated chemical-gene interactions, Comparative Toxicogenomics Database
Organism: Danio rerio

Interactions in context:
- the compound inhibits the reaction [[6-fluorotestosterone co-treated with Norgestrel] binds to and results in increased activity of AR protein] (PMID 33049310)
- the compound binds to and results in increased activity of ESR2B protein (PMID 33049310)
- the compound binds to and results in increased activity of PPARG protein (PMID 33049310)
- the compound binds to and results in increased activity of THRB protein (PMID 33049310)

Compound: phosalone (MeSH C003117)
